Reaction: 3'-Phosphoadenylyl sulfate + O-Desulfated heparin <-> Adenosine 3',5'-bisphosphate + Heparin (SABIO-RK)
MetaNetX Reaction: MNXR132039

Cricetulus griseus: Sulfotransferases (EC 2.8.2), HS6ST1 (Q91ZB4). Source: Purification and characterization of heparan sulfate 6-sulfotransferase from the culture medium of Chinese hamster ovary cells (PMID 7876170).
  - O-Desulfated heparin + 3'-Phosphoadenylyl sulfate => Heparin + Adenosine 3',5'-bisphosphate; tissue ovary cell; activated by Protamine; pH 6.8, 37 °C; concentration(Protamine) 0.075 mg/ml, Km(3'-Phosphoadenylyl sulfate) 4.4e-07 M, concentration(unknown compound) 4.24e-05 mg/ml, concentration(O-Desulfated heparin) 0.0005 M, concentration(3'-Phosphoadenylyl sulfate) 0 to 5e-06 M
Cricetulus longicaudatus: Sulfotransferases (EC 2.8.2), HS2ST1 (O08889). Source: Purification and characterization of heparan sulfate 2-sulfotransferase from cultured Chinese hamster ovary cells (PMID 8631801).
  - 3'-Phosphoadenylyl sulfate + O-Desulfated heparin => Heparin + Adenosine 3',5'-bisphosphate; tissue ovary cell; activated by Protamine; pH 6.8, 37 °C; concentration(O-Desulfated heparin) 0.0005 M, concentration(Protamine) 0.075 mg/ml, Km(3'-Phosphoadenylyl sulfate) 2e-07 M, concentration(3'-Phosphoadenylyl sulfate) 0 to 5e-06 M
Mus musculus: Sulfotransferases (EC 2.8.2), Hs2st1 (Q8R3H7). Source: Substrate specificity of the heparan sulfate hexuronic acid 2-O-sulfotransferase (PMID 11331020).
  - O-Desulfated heparin + 3'-Phosphoadenylyl sulfate => Heparin + Adenosine 3',5'-bisphosphate; tissue mastocytoma cell; recombinant; pH 7.4, 37 °C; concentration(3'-Phosphoadenylyl sulfate) 0.0001 M, Km(O-Desulfated heparin) 3.7e-06 ± 7e-07 M, concentration(O-Desulfated heparin) 0 to 0.0004 M